Pathway: L-homocysteine biosynthesis
Organism: Phalaenopsis sp. (Moth orchid)

Class: Amino-acid biosynthesis

Sub-pathway: L-homocysteine from S-adenosyl-L-homocysteine
Step 1 of 1: Adenosylhomocysteinase, gene SAHH, UniProt P50249, EC 3.13.2.1
  S-adenosyl-L-homocysteine + H2O = L-homocysteine + adenosine [RHEA:21708]
  Cofactors: NAD(+)
  Function: Adenosylhomocysteine is a competitive inhibitor of S-adenosyl-L-methionine-dependent methyl transferase reactions; therefore adenosylhomocysteinase may play a key role in the control of methylations via regulation of the intracellular concentration of adenosylhomocysteine.
